# CCNE1
Type: protein
Organism: Homo sapiens
Identifier: P24864
Protein name: G1/S-specific cyclin-E1

Curated causal relations that act on it:
E2F1 (Transcription factor E2F1) increases the expression of CCNE1 by transcriptional regulation (indirect).
  Evidence (PMID 14618416; Homo sapiens, HEP-3B cell): To assess transactivating activity of E2F1/DP-1, we also analyzed expression of ten putative transcriptional targets of this complex in HCCs. Expression levels of TFDP1 and E2F1 correlated with those of seven transcriptional targets ( TYMS, DHFR, PCNA, RRM1, CCNE1, CDC2, and MYBL2) that play important roles in the G1/S transition, and down-regulation of TFDP1 inhibited growth of Hep3B cells.
  Evidence (PMID 8649818; Homo sapiens): We have found that cell cycle regulation of cyclin E transcription is mediated by E2F binding sites present in the promoter. The activity of this promoter can be regulated negatively by pRB.

E2F2 (Transcription factor E2F2) increases the expression of CCNE1 by transcriptional regulation (indirect).
  Evidence (PMID 8649818; Homo sapiens): We have found that cell cycle regulation of cyclin e transcription is mediated by e2f binding sites present in the promoter

MYC (Myc proto-oncogene protein) increases the expression of CCNE1 by transcriptional regulation (indirect).
  Evidence (PMID 9188852; Homo sapiens): Our results suggest that this activation may involve at least two myc-dependent steps: the induction of cyclin e gene transcription followed by accumulation of cyclin e mrna in a protein synthesis-independent manner and the p27(kip1) association with cyce/cdk2 complexes containing newly synthesised cyce.

TFDP1 (Transcription factor Dp-1) increases the expression of CCNE1 by transcriptional regulation (indirect).
  Evidence (PMID 14618416; Homo sapiens, HEP-3B cell): To assess transactivating activity of E2F1/DP-1, we also analyzed expression of ten putative transcriptional targets of this complex in HCCs. Expression levels of TFDP1 and E2F1 correlated with those of seven transcriptional targets ( TYMS, DHFR, PCNA, RRM1, CCNE1, CDC2, and MYBL2) that play important roles in the G1/S transition, and down-regulation of TFDP1 inhibited growth of Hep3B cells.

FBXW7 (F-box/WD repeat-containing protein 7) destabilizes CCNE1 by binding.
  Evidence (PMID 17298674; Homo sapiens, HEK-293A cell): Cdk2 (S384) and GSK3 (T380) prime cyclin E for destruction. The hyper-phosphorylated T380/S384 degron has high affinity for monomeric Fbw7α, which engages the remainder of the SCF to initiate cyclin E's ubiquitination by an E2 enzyme

RHOBTB3 (Rho-related BTB domain-containing protein 3) destabilizes CCNE1 by binding.
  Evidence (PMID 24145166; Homo sapiens, HEK-293 cell): Here we show that RhoBTB3, a Golgi-associated, Rho-related ATPase, regulates the S/G2 transition of the cell cycle by targeting cyclin E for ubiquitylation. Depletion of RhoBTB3 arrested cells in S phase, triggered Golgi fragmentation, and elevated cyclin E levels. On the Golgi, RhoBTB3 bound cyclin E as part of a Cullin3 (CUL3)-dependent RING-E3 ubiquitin ligase complex comprised of RhoBTB3, CUL3, and RBX1.

SKP2 (S-phase kinase-associated protein 2) destabilizes CCNE1 by binding.
  Evidence (PMID 10790373; Homo sapiens, HEK-293 cell): Biochemical studies showed that Skp2 interacts specifically with cyclin E and thereby promotes its ubiquitylation and degradation both in vivo and in vitro. These results suggest that specific degradation of cyclin E and p27(Kip1) is mediated by the SCF(Skp2) ubiquitin ligase complex, and that Skp2 may control chromosome replication and centrosome duplication by determining the abundance of cell cycle regulators. Skp2 was associated with Cul1, but not Cul3.

4-(2,6-dichlorobenzamido)-N-(piperidin-4-yl)-pyrazole-3-carboxamide (chemical) down-regulates CCNE1 by chemical inhibition.
  Evidence (Other; Homo sapiens; Selleck)

4-[[5-amino-1-[(2,6-difluorophenyl)-oxomethyl]-1,2,4-triazol-3-yl]amino]benzenesulfonamide (chemical) down-regulates CCNE1 by chemical inhibition.
  Evidence (Other; Homo sapiens; Selleck)

R547 (chemical) down-regulates CCNE1 by chemical inhibition.
  Evidence (Other; Homo sapiens; Selleck)

seliciclib (chemical) down-regulates CCNE1 by chemical inhibition.
  Evidence (Other; Homo sapiens; Selleck)

CDK2 (Cyclin-dependent kinase 2) down-regulates CCNE1 by phosphorylation at Ser399 (GLLTPPQsGKKQSSG), Thr395 (PLPSGLLtPPQSGKK), Ser387 (LSEQNRAsPLPSGLL).
  Evidence (PMID 14536078; Homo sapiens): Phosphorylation-triggered ubiquitination has been proposed to be the major pathway regulating cyclin e protein abundance. Cdk2 activity is required for cyclin e turnover in vivo because it phosphorylates s384. Mutation of ser384 to alanine also rendered cyclin e resistant to degradation
  Evidence (PMID 19561641; Homo sapiens): Phosphorylation of threonine 395 has been linked to the proteasome-mediated degradation of full length cyclin e

GSK3B (Glycogen synthase kinase-3 beta) down-regulates CCNE1 by phosphorylation at Thr395 (PLPSGLLtPPQSGKK), Thr77 (DPCSLIPtPDKEDDD).
  Evidence (PMID 14536078; Homo sapiens): Our experiments suggest that gsk3 is the kinase primarily responsible for phosphorylation of cyclin e on t380

Cullin 1-RBX1-Skp1 (complex: RBX1, SKP1, CUL1) destabilizes CCNE1 by polyubiquitination.
  Evidence (PMID 10790373; Homo sapiens, HEK-293 cell): Biochemical studies showed that Skp2 interacts specifically with cyclin E and thereby promotes its ubiquitylation and degradation both in vivo and in vitro. These results suggest that specific degradation of cyclin E and p27(Kip1) is mediated by the SCF(Skp2) ubiquitin ligase complex, and that Skp2 may control chromosome replication and centrosome duplication by determining the abundance of cell cycle regulators. Skp2 was associated with Cul1, but not Cul3.
  Evidence (PMID 17298674; Homo sapiens, HEK-293A cell): Cdk2 (S384) and GSK3 (T380) prime cyclin E for destruction. The hyper-phosphorylated T380/S384 degron has high affinity for monomeric Fbw7α, which engages the remainder of the SCF to initiate cyclin E's ubiquitination by an E2 enzyme

Cullin 3-RBX1-Skp1 (complex: RBX1, SKP1, CUL3) destabilizes CCNE1 by polyubiquitination.
  Evidence (PMID 24145166; Homo sapiens, HEK-293 cell): Here we show that RhoBTB3, a Golgi-associated, Rho-related ATPase, regulates the S/G2 transition of the cell cycle by targeting cyclin E for ubiquitylation. Depletion of RhoBTB3 arrested cells in S phase, triggered Golgi fragmentation, and elevated cyclin E levels. On the Golgi, RhoBTB3 bound cyclin E as part of a Cullin3 (CUL3)-dependent RING-E3 ubiquitin ligase complex comprised of RhoBTB3, CUL3, and RBX1.

ARNT (Aryl hydrocarbon receptor nuclear translocator) represses the expression of CCNE1 by transcriptional regulation (indirect).
  Evidence (PMID 21544813; Homo sapiens, Hep-G2 cell): Screening by quantitative reverse-transcription PCR and PCR arrays revealed that cyclin E1, CDK2, Fos and Jun were negatively regulated by ARNT, whereas CDKN1C, CNKN2A, CDKN2B, MAPK11 and MAPK14 were positively regulated in HCC

LRRC4 (Leucine-rich repeat-containing protein 4) represses the expression of CCNE1 by transcriptional regulation (indirect).
  Evidence (PMID 25526788; Homo sapiens, brain): LRRC4/NGL-2 can delay the cell cycle in late G1 by increasing the expression of cell cycle inhibitory molecules (p21, p27) and reducing the expression of cell cycle regulatory proteins (CyclinD1, CDK2, CyclinE, CDK4) via the inhibition of K-Ras/c-Raf/ERK/MAPK, PI-3K/AKT/NF- κB, p70S6/PKC and STAT3, and the upregulation of the JNK2/c-Jun/mp53 signaling pathway.

MYCT1 (Myc target protein 1) represses the expression of CCNE1 by transcriptional regulation (indirect).
  Evidence (PMID 30283340; Homo sapiens): MYCT1 overexpression significantly inhibited cell proliferation, arrested cell cycle at G0/G1 phase, and downregulated the expression of cyclins D and E. Moreover, MYCT1 overexpression triggered apoptosis in AML cells, which was accompanied by enhanced cleavage of caspase-3 and -9, upregulated expression of B-cell lymphoma 2 (Bcl-2)-associated X protein (Bax), and downregulated Bcl-2.

SCF-SKP2 (complex: SKP1, SKP2, CUL1) destabilizes CCNE1 by ubiquitination; target modified by phosphorylation:Ser399;Thr395.
  Evidence (PMID 11533444; in vitro): The amount of cyclin E protein present in the cell is tightly controlled by ubiquitin-mediated proteolysis. Here we identify the ubiquitin ligase responsible for cyclin E ubiquitination as SCFFbw7 and demonstrate that it is functionally conserved in yeast, flies, and mammals. Fbw7 associates specifically with phosphorylated cyclin E, and SCFFbw7 catalyzes cyclin E ubiquitination in vitro

UHRF2 (E3 ubiquitin-protein ligase UHRF2) destabilizes CCNE1 by ubiquitination.
  Evidence (PMID 21952639; Chlorocebus aethiops, COS-7 cell): We found that NIRF directly ubiquitinated cyclins D1 and E1, as evidenced by the appearance of the tail (Fig. 4B). In summary, the above findings suggest that NIRF tightly cooperates with the core cell cycle machinery and induces G1 arrest, which is accompanied by ubiquitination of cyclins D1 and E1.